Curated chemical-gene interactions, Comparative Toxicogenomics Database
Organism: Rattus norvegicus

Interactions in context:
- the compound inhibits the reaction [Ethanol results in decreased expression of BCL2L1 mRNA] (PMID 16687129)
- the compound inhibits the reaction [Cocaine affects the expression of S100B protein] (PMID 8041492)
- the compound inhibits the reaction [Ethanol results in decreased expression of XIAP mRNA] (PMID 16687129)

Compound: ipsapirone (MeSH C043077)
